Reaction: D-alanine (MNXM1105731) + N-acetyl-D-muramoyl-L-alanyl-gamma-D-glutamyl-meso-2,6-diaminoheptanedioyl-D-alanine (MNXM1412388) = N-acetyl-D-muramoyl-L-alanyl-gamma-D-glutamyl-meso-2,6-diaminoheptanedioyl-D-alanyl-D-alanine (MNXM1412387) + H2O (WATER)
Mass and charge balanced.
Compounds:
- D-alanine (MNXM1105731; chebi:57416), C3H7NO2, charge 0, SMILES C[C@@H]([NH3+])C(=O)[O-]
- N-acetyl-D-muramoyl-L-alanyl-gamma-D-glutamyl-meso-2,6-diaminoheptanedioyl-D-alanine (MNXM1412388; chebi:232790), C29H46N6O16, charge -2, SMILES CC(=O)N[C@H]1C(O)O[C@H](CO)[C@@H](O)[C@@H]1O[C@H](C)C(=O)N[C@@H](C)C(=O)N[C@H](CCC(=O)N[C@@H](CCC[C@@H]([NH3+])C(=O)[O-])C(=O)N[C@H](C)C(=O)[O-])C(=O)[O-]
- N-acetyl-D-muramoyl-L-alanyl-gamma-D-glutamyl-meso-2,6-diaminoheptanedioyl-D-alanyl-D-alanine (MNXM1412387; chebi:232789), C32H51N7O17, charge -2, SMILES CC(=O)N[C@H]1C(O)O[C@H](CO)[C@@H](O)[C@@H]1O[C@H](C)C(=O)N[C@@H](C)C(=O)N[C@H](CCC(=O)N[C@@H](CCC[C@@H]([NH3+])C(=O)[O-])C(=O)N[C@H](C)C(=O)N[C@H](C)C(=O)[O-])C(=O)[O-]
- H2O (WATER; mnx:WATER), H2O, charge 0, SMILES [H]O[H]

The same reaction in each source database:
- Rhea: N-acetyl-D-muramoyl-L-alanyl-gamma-D-glutamyl-meso-2,6-diaminoheptanedioyl-D-alanyl-D-alanine + H2O = N-acetyl-D-muramoyl-L-alanyl-gamma-D-glutamyl-meso-2,6-diaminoheptanedioyl-D-alanine + D-alanine

Names: muramoylpentapeptide carboxypeptidase
EC numbers: 3.4.17.8 (muramoylpentapeptide carboxypeptidase)
Source identifiers: Rhea 83259
MetaNetX MNXR203693
